Protoheme biosynthesis in Nostoc sp. (strain PCC 7120 / SAG 25.82 / UTEX 2576)

Class: Porphyrin-containing compound metabolism

Sub-pathway: protoheme from protoporphyrin-IX
Step 1 of 1: Ferrochelatase, gene hemH (alr3751), UniProt Q8YQR8, EC 4.98.1.1
  heme b + 2 H(+) = protoporphyrin IX + Fe(2+) [RHEA:22584]
  Location: Cytoplasm
  Function: Catalyzes the ferrous insertion into protoporphyrin IX.
  Evidence for the pathway: by sequence model
